MNXR116178: QUINOLINATE-SYNTHE-MULTI-RXN.c

Reaction: L-aspartate + O2 + dihydroxyacetone phosphate = H(+) + quinolinate + H2O2 + phosphate + 2 H2O
Mass and charge balanced.
Compounds:
- L-aspartate (MNXM1364497; chebi:29991), C4H6NO4, charge -1, SMILES [NH3+][C@@H](CC(=O)[O-])C(=O)[O-]
- O2 (MNXM735438; chebi:15379), O2, charge 0, SMILES O=O
- dihydroxyacetone phosphate (MNXM77; chebi:57642), C3H5O6P, charge -2, SMILES O=C(CO)COP(=O)([O-])[O-]
- H(+) (MNXM1; mnx:PROTON), H, charge 1, SMILES [H+]
- quinolinate (MNXM555; chebi:29959), C7H3NO4, charge -2, SMILES O=C([O-])C1=CC=CN=C1C(=O)[O-]
- H2O2 (MNXM732620; chebi:16240), H2O2, charge 0, SMILES [H]OO[H]
- phosphate (MNXM9; chebi:43474), HO4P, charge -2, SMILES [H]OP(=O)([O-])[O-]
- H2O (WATER; mnx:WATER), H2O, charge 0, SMILES [H]O[H]

The same reaction in each source database:
- MetaCyc QUINOLINATE-SYNTHE-MULTI-RXN: L-aspartate + dioxygen + glycerone phosphate => H+ + quinolinate + phosphate + hydrogen peroxide + 2 H2O
- ModelSEED rxn20662 (QUINOLINATE-SYNTHE-MULTI-RXN.c): O2 + L-Aspartate + Glycerone-phosphate = 2 H2O + Phosphate + H2O2 + H+ + Quinolinate
- ModelSEED rxn33657 (QUINOLINATE-SYNTHE-MULTI-RXN; rxn553_p): O2 + L-Aspartate + Glycerone-phosphate = 2 H2O + Phosphate + H2O2 + H+ + Quinolinate
